XB-ART-56396. Bioinformatics Screening of Genes Specific for Well-Regenerating Vertebrates Reveals c-answer, a Regulator of Brain Development and Regeneration. PMID:31644900
GO-CAM causal activity model. Organism: Xenopus laevis.
Gene products: c-answer.L, p2ry1.L

Activities:
1. signaling receptor binding, enabled by c-answer.L [PMID 31644900]
   input: p2ry1.L [PMID 31644900]
   is causally upstream of or within, positive effect (+) purinergic nucleotide receptor signaling pathway [PMID 31644900]

2. fibroblast growth factor receptor binding, enabled by c-answer.L [PMID 31644900]
   is causally upstream of or within, positive effect (+) MAPK cascade [PMID 31644900]

3. activity of c-answer.L [PMID 31644900]
   is causally upstream of or within brain development [PMID 31644900]

4. activity of c-answer.L [PMID 31644900]
   is causally upstream of or within step 5 (regeneration) [PMID 31644900]

5. regeneration
   results in maturation of: tail [PMID 31644900]

6. activity of c-answer.L [PMID 31644900]
   is causally upstream of or within camera-type eye development [PMID 31644900]
Other statements:
- c-answer.L (located in plasma membrane) [PMID 31644900]